MNXR134754: RXN-5183.c

Reaction: 2 H(+) + N-acetyl-L-2-aminoadipate semialdehyde + NADP(+) + phosphate = N-acetyl-L-2-aminoadipic acid 6-phosphate + NADPH
Mass and charge balanced.
Compounds:
- H(+) (MNXM1; mnx:PROTON), H, charge 1, SMILES [H+]
- N-acetyl-L-2-aminoadipate semialdehyde (MNXM2405; chebi:61511), C8H12NO4, charge -1, SMILES CC(=O)N[C@@H](CCCC=O)C(=O)[O-]
- NADP(+) (MNXM5; chebi:58349), C21H25N7O17P3, charge -3, SMILES NC(=O)C1=CC=C[N+]([C@@H]2O[C@H](COP(=O)([O-])OP(=O)([O-])OC[C@H]3O[C@@H](N4C=NC5=C4N=CN=C5N)[C@H](OP(=O)([O-])[O-])[C@@H]3O)[C@@H](O)[C@H]2O)=C1
- phosphate (MNXM9; chebi:43474), HO4P, charge -2, SMILES [H]OP(=O)([O-])[O-]
- N-acetyl-L-2-aminoadipic acid 6-phosphate (MNXM2404; chebi:31887), C8H14NO8P, charge 0, SMILES CC(=O)N[C@@H](CCCC(=O)OP(=O)(O)O)C(=O)O
- NADPH (MNXM738702; chebi:57783), C21H26N7O17P3, charge -4, SMILES NC(=O)C1=CN([C@@H]2O[C@H](COP(=O)([O-])OP(=O)([O-])OC[C@H]3O[C@@H](N4C=NC5=C4N=CN=C5N)[C@H](OP(=O)([O-])[O-])[C@@H]3O)[C@@H](O)[C@H]2O)C=CC1
EC numbers: 1.2.1.-

The same reaction in each source database:
- ModelSEED rxn04658 (RXN-5183.c): NADPH + H+ + N2-Acetyl-L-aminoadipyl-delta-phosphate = NADP + Phosphate + N2-Acetyl-L-aminoadipate semialdehyde
- ModelSEED rxn38380 (RXN-5183.d): NADPH + H+ + N2-Acetyl-L-aminoadipyl-delta-phosphate = NADP + Phosphate + N2-Acetyl-L-aminoadipate semialdehyde
- VMH ACCOALYS2: Nicotinamide adenine dinucleotide phosphate - reduced + N2-Acetyl-L-aminoadipyl-delta-phosphate => Nicotinamide adenine dinucleotide phosphate + hydrogenphosphate + N2-Acetyl-L-aminoadipate semialdehyde
